Organism: Daucus carota (Wild carrot)

Member: 4-hydroxyphenylpyruvate dioxygenase, UniProt O23920, EC 1.13.11.27
  3-(4-hydroxyphenyl)pyruvate + O2 = homogentisate + CO2 [RHEA:16189]
  Cofactors: Fe cation
  Location: Cytoplasm

Pathway: prenylquinone biosynthesis (cofactor biosynthesis) in Daucus carota (Wild carrot).
